# Tyrosine-protein kinase BTK with Phosphate (Tyrosine-protein kinase BTK, BTK, UniProt Q06187)

Organism: Homo sapiens
Cofactors: Phosphate
EC: 2.7.10.2

## Regulation
Tyrosine-protein kinase SYK with Phosphate activates (+) Tyrosine-protein kinase BTK with Phosphate

## Function
Plays a crucial role in B-cell ontogeny. Transiently phosphorylates GTF2I on tyrosine residues in response to B-cell receptor cross-linking. Required for the formation of functional ARID3A DNA-binding complexes